PPARA: innate immunity interactions
Curated in InnateDB. Organism: Homo sapiens.

- CEP350 physically associates with PPARA (physical association). pull down, PMID 15615782
- PPARA physically associates with BRS3 promoter (physical association; BRS3 DNA). chromatin immunoprecipitation assay, epithelial cell of lung, lung, PMID 17355223
- PPARA physically associates with BRS3 promoter (physical association; BRS3 DNA). electrophoretic mobility supershift assay, epithelial cell of lung, lung, PMID 17355223